# References for The Lantibiotic Immunity Protein (LIP) Family (TC 9.B.351)

Aso, Y., K. Okuda, J. Nagao, Y. Kanemasa, N. Thi Bich Phuong, H. Koga, K. Shioya, T. Sashihara, J. Nakayama, and K. Sonomoto. (2005). A novel type of immunity protein, NukH, for the lantibiotic nukacin ISK-1 produced by Staphylococcus warneri ISK-1. Biosci. Biotechnol. Biochem. 69: 1403-1410.
Dufour, A., T. Hindré, D. Haras, and J.P. Le Pennec. (2007). The biology of lantibiotics from the lacticin 481 group is coming of age. FEMS Microbiol. Rev. 31: 134-167.
Okuda, K., S. Yanagihara, K. Shioya, Y. Harada, J. Nagao, Y. Aso, T. Zendo, J. Nakayama, and K. Sonomoto. (2008). Binding specificity of the lantibiotic-binding immunity protein NukH. Appl. Environ. Microbiol. 74: 7613-7619.
Okuda, K., Y. Aso, J. Nagao, K. Shioya, Y. Kanemasa, J. Nakayama, and K. Sonomoto. (2005). Characterization of functional domains of lantibiotic-binding immunity protein, NukH, from Staphylococcus warneri ISK-1. FEMS Microbiol. Lett. 250: 19-25.
Okuda, K., Y. Aso, J. Nakayama, and K. Sonomoto. (2008). Cooperative transport between NukFEG and NukH in immunity against the lantibiotic nukacin ISK-1 produced by Staphylococcus warneri ISK-1. J. Bacteriol. 190: 356-362.